Organism: Corynebacterium glutamicum ATCC 13032
Source: Abasy Atlas

Activated targets (5):
- cg0695, hypothetical protein: weak evidence
- trxB (cg3422), thioredoxin reductase: weak evidence
- cg3423, thioredoxin: weak evidence
- cg3424, N-acetymuramyl-L-alanine amidase: weak evidence
- whcA (cg0337), regulatory protein (WHIB-related protein): weak evidence

Regulon: SpiE-WhcE regulon
